st6gal2a (ZFIN:ZDB-GENE-060322-4)
Organism: Danio rerio
Type: Gene Ontology causal activity model

Annotated activities:
- st6gal2a has beta-galactoside alpha-2,6-sialyltransferase activity [PMID 15843597]